piperonyl alcohol
Rhipicephalus microplus, Comparative Toxicogenomics Database, MeSH C041611

Interactions in context:
- piperonyl alcohol inhibits the reaction [Tyramine results in increased activity of TYRR protein] (PMID 27986436)
- piperonyl alcohol promotes the reaction [Tyramine results in increased activity of TYRR protein] (PMID 27986436)
